Metabolic pathways for organic acid production in filamentous fungal species, showing the tricarboxylic acid (TCA) cycle, pentose phosphate pathway (PPP), and the glyoxylate cycle (GLOX)
Bioleaching for critical metal recovery from bauxite residue- unlocking waste valorization. Fernanda Soto-Montandon, et al. Front Bioeng Biotechnol. 2025 Nov 26;13(NA). PMC12689584, F8

Metabolic pathways for organic acid production in filamentous fungal species, showing the tricarboxylic acid (TCA) cycle, pentose phosphate pathway (PPP), and the glyoxylate cycle (GLOX). Multiple arrows indicate that various metabolic reactions are involved. Dotted lines indicate hypothetical metabolic pathways that have not yet been experimentally validated. Adapted from (Izcapa-Treviño et al., 2009; Kobayashi et al., 2014; Hronská et al., 2017; Ma et al., 2022; Yadav et al., 2022; Khandelwal et al., 2023; Wu et al., 2023; Książek, 2024; Li X. et al., 2024)

Candidate Homo sapiens genes, from OCR of the figure and alias matching: LCT, CS, CIC
